Enzymes for Healthcare Applications
Microalgal Enzymes with Biotechnological Applications. Giorgio Maria Vingiani, et al. Mar Drugs. 2019 Aug;17(8):459. PMC6723882, F4

Enzymes for Healthcare Applications. Enzymes for healthcare applications can include: (a) Enzymes used directly as “drugs”, such as the l-asparaginase (b) enzymes involved in the biosynthetic pathway of active compounds, such as polyketides, carotenoids, or oxylipins. In the synthesis of polyketides, the enzymes studied are polyketide synthases and nonribosomal peptide synthases. For the synthesis of carotenoids, the most studied enzymes are phytoene synthase (PSY), phytoene decarboxylase (PDS) and zeaxanthin epoxidase (ZEP). For the synthesis of oxylipins the studied enzymes are lipoic acid hydrolases (LAH) and PLAT (Polycystin-1, Lipoxygenase, Alpha-Toxin)/LH2 (Lipoxygenase homology). An example of molecules and their roles for each pathway is also outlined.

Automatic matches of the figure's words to Homo sapiens gene names (unchecked): SLC26A4, LHX2, PLAT
